GUF1 (SGD:S000004280)
Organism: Saccharomyces cerevisiae S288C
Type: Gene Ontology causal activity model

Annotated activities:
- GUF1 has GTPase activity [PMID 16415861]
- GUF1 has mitochondrial ribosome binding [PMID 18442968]
- GUF1 acts in positive regulation of translation [PMID 18442968]
Other statements:
- GUF1 (located in mitochondrial matrix) [PMID 18442968]
- GUF1 (located in mitochondrion) [PMID 14562095]
- GUF1 (located in nucleus) [PMID 26928762]